Igtp (MGI:MGI:107729)
Organism: Mus musculus
Type: Gene Ontology causal activity model

Annotated activities:
- Igtp has GTPase activity [direct assay: PMID 8702776]
- Igtp acts causally upstream of or within cellular response to interferon-beta [direct assay: PMID 19158679]
Other statements:
- Igtp (located in cytosol) [direct assay: PMID 8702776]